Pathway figure: The schematic model of miR-375-3p as a role in regulating functions in CRC cells
Paper: miR-375-3p suppresses tumorigenesis and partially reverses chemoresistance by targeting YAP1 and SP1 in colorectal cancer cells. Xueni Xu, et al. Aging (Albany NY). 2019 Sep 30;11(18):7357-7385. PMC6781994, F8
Possible Mus musculus genes, matched automatically to the figure's text: Ccnd1, di, T2, ti

Caption: The schematic model of miR-375-3p as a role in regulating functions in CRC cells. In CRC, miR-375-3p is frequently downregulated and directly targets YAP1 and SP1 in CRC. Low expression of miR-375-3p leads to the release of YAP1 and SP1, resulting in chemoresistance and tumorigenesis. The mechanism of YAP1 mediated by miR-375-3p promoting drug resistance and proliferation is that release of YAP1 leads to YAP1 increase in CRC cells, thereby activates the downstream genes of Hippo-YAP1 pathway, causing CTGF, Cyclin D1 and BIRC5 (Survivin) upregulate, which ultimately promotes CRC proliferation and drug resistance and inhibits apoptosis.
